MTX2
Organism: Homo sapiens
Identifier: O75431
Protein name: Metaxin-2

Regulation collected from pathway and interaction resources:
AREL1 (Apoptosis-resistant E3 ubiquitin protein ligase 1) inhibits MTX2 [SIGNOR; PMID 34584540]
MYC (Myc proto-oncogene protein) activates MTX2 [SPIKE; PMID 17093053]
Binding partners, no direction known: KASH5 [HuRI, IntAct; PMID 25416956, 32296183]

Intercellular roles and location: intracellular